LDB1 (LIM domain binding 1)
Homo sapiens, OmniPath curated transcription factor targets

Targets, with the resources that list them (2):
- BMP7 (bone morphogenetic protein 7): CollecTRI, TRRUST; PMID 17452977
- TCF3 (transcription factor 3): CollecTRI, TRRUST; PMID 10767331
